Curated lipid reactions of one Homo sapiens enzyme (SwissLipids):

1. O2 + testosterone + reduced-[NADPH--hemoprotein reductase] => 6beta-hydroxytestosterone + H2O + H+ + oxidized-[NADPH--hemoprotein reductase] (RHEA:46297)
2. O2 + progesterone + reduced [NADPH—hemoprotein reductase] => 6β-hydroxyprogesterone + H+ + H2O + oxidized [NADPH—hemoprotein reductase] (RHEA:47253)
3. androst-4-ene-3,17-dione + O2 + reduced [NADPH—hemoprotein reductase] => 6β-hydroxyandrost-4-ene-3,17-dione + H+ + H2O + oxidized [NADPH—hemoprotein reductase] (RHEA:47257)
4. 17beta-estradiol + O2 + reduced-[NADPH--hemoprotein reductase] => H2O + 2-hydroxy-17beta-estradiol + oxidized-[NADPH--hemoprotein reductase] + H+ (RHEA:47213)
5. O2 + 17beta-estradiol + reduced-[NADPH--hemoprotein reductase] => H2O + 4-hydroxy-17beta-estradiol + oxidized-[NADPH--hemoprotein reductase] + H+ (RHEA:47281)
6. O2 + estrone + reduced-[NADPH--hemoprotein reductase] => 2-hydroxyestrone + H2O + H+ + oxidized-[NADPH--hemoprotein reductase] (RHEA:47209)
7. estrone + O2 + reduced-[NADPH--hemoprotein reductase] => H2O + 4-hydroxyestrone + oxidized-[NADPH--hemoprotein reductase] + H+ (RHEA:47293)
8. 1 all-trans-retinol + 1 FMNH2 + 1 O2 => 1 H+ + 2 H2O + 1 FMN + 1 All-trans-retinal (RHEA:42093)
9. all-trans-retinoate + O2 + reduced [NADPH—hemoprotein reductase] => all-trans-4-hydroxyretinoate + H+ + H2O + oxidized [NADPH—hemoprotein reductase] (RHEA:51985)

Together, these records describe CYP3A5 (Cytochrome P450 3A5, P20815), Homo sapiens.